Kinetic measurements of one enzymatic reaction
Pseudomonas fluorescens: 4-hydroxyacetophenone monooxygenase (EC 1.14.13.84).
  forward direction; rate law Michaelis-Menten; recombinant; pH 7.5, 30 °C; kcat/Km(3-Chloro-2-butanone) 320 M^-1 s^-1, concentration(3-Chloro-2-butanone) 0 to 0.02 M, Km(3-Chloro-2-butanone) 0.023 ± 0.004 M, concentration(NADPH) 0.00025 M, kcat 7.4 ± 1 s^-1

Reaction: H+ + NADPH + O2 + 3-Chloro-2-butanone <-> Unknown + H2O + NADP+ (SABIO-RK)
MetaNetX Reaction: MNXR131168